Pathway figure: Ethylene-enhanced nitrogen carrier gas system: instrumental configuration and proposed mechanistic framework
Paper: Nitrogen carrier gas enhancement in GC-MS via ethylene dopant improves sensitivity and preserves EI-like spectra. Yasuro Fuse, et al. Commun Chem. 2026;9(NA). PMC13013818, F1

Caption: a GC-MS system modified for controlled ethylene introduction: Schematic representation of the experimental configuration showing a precision Y-junction system that introduces ethylene (0.05–0.20 mL min⁻¹) into a nitrogen carrier stream (1.0 mL min⁻¹) through calibrated mass flow control. The electron ionization source operates under standard conditions (70 eV, 280 °C, 34.6 μA emission current) without modification, ensuring full compatibility with existing analytical workflows and spectral libraries. Ethylene is introduced upstream of the ion source through a low dead-volume (<50 μL) Y-junction, enabling complete gas mixing before ionization while maintaining chromatographic integrity. Inset shows a detailed view of the Y-junction assembly with graphite/Vespel ferrule connections minimizing dead volume. b Complex collision environment in the ionization region illustrating proposed energy transfer mechanisms: Visualization of the dynamic ionization space where high-energy electrons (70 eV) collide with N₂, C₂H₄, and target analyte molecules, generating a complex network of transient ionic species and excited states. The proposed mechanism involves energy transfer from short-lived N₂+ ions (lifetime ~1 ns, shown in black) to potentially longer-lived intermediates (hypothesized lifetime ~1000 ns, shown in red), though we acknowledge that direct spectroscopic evidence for these specific lifetimes remains absent. These proposed intermediates may facilitate energy transfer to target molecules (green) through sequential ion-molecule collisions, producing ionization and fragmentation patterns that empirically match standard 70 eV electron ionization despite the altered pathway. Multiple competing mechanisms may contribute, including charge transfer, collision stabilization, and complex formation. c Proposed three-step enhancement mechanism with energy flow diagram (hypothesis requiring validation): Schematic representation of the hypothesized energy cascade: Step 1: Standard 70 eV electron ionization generates N₂+ in excited electronic states with ~1 ns lifetime before predissociation. Step 2: Thermodynamically favorable charge transfer (ΔE = −5.07 eV) from N₂+ (IE = 15.58 eV) to C₂H₄ (IE = 10.51 eV) potentially forms longer-lived intermediates, though the specific nature and lifetime of these species require spectroscopic confirmation. Step 3: Proposed sequential energy transfer through multi-generation collision cascades that statistically reproduce electron ionization fragmentation patterns while achieving up to 20-fold sensitivity enhancement. Alternative mechanisms, including direct ethylene ionization or ion-molecule complex formation, may also contribute. The preservation of analytical characteristics despite altered ionization pathways remains under investigation
